NRBF2: pathway-derived functional interactions
Reactome functional interaction network. Organism: Homo sapiens.

- NRBF2 is functionally linked, without direction, to [same complex, shared input] MED1, NCOR1, NCOR2.